Relations of Homo sapiens IRAK3 in HumanCyc, through Pathway Commons
These relations were computed from reaction records, so a cited paper may support only one of the underlying steps.

IRAK3 catalyses a step that follows the step catalysed by OGA [PMID 11788610].